UDPglucose:phosphopolyprenol D-glucosyltransferase
KEGG reaction R03190

Equation
UDP-glucose + Polyprenyl phosphate <=> UDP + Polyprenylphosphate-glucose

Compounds
  UDP (C00015, C9H14N2O12P2)
  UDP-glucose (C00029, C15H24N2O17P2)
  Polyprenyl phosphate (C01048, C5H11O4P(C5H8)n)
  Polyprenylphosphate-glucose (C03799, C11H21O9P(C5H8)n)

Substrate-product pairs
  UDP / UDP-glucose (RC00005)
  Polyprenyl phosphate / Polyprenylphosphate-glucose (RC00005)

Enzymes
  phosphopolyprenol glucosyltransferase (EC 2.4.1.78)
